Olfr1239 (MGI:MGI:3031073)
GO-CAM causal activity model. Organism: Mus musculus.

Annotated activities:
- Or4a2 acts causally upstream of or within G protein-coupled receptor signaling pathway [sequence alignment: PMID 14611657]
- Or4a2 acts causally upstream of or within sensory perception of smell [sequence alignment: PMID 14611657]
- Or4a2 has olfactory receptor activity [sequence alignment: PMID 14611657]
Other statements:
- Or4a2 (located in membrane) [sequence alignment: PMID 14611657]